Curated chemical-gene interactions, Comparative Toxicogenomics Database
Organism: Drosophila melanogaster

The compound results in increased expression of mRNA:
- Ilp3, Ilp6, Ilp8 (PMID 33774094)

The compound affects the expression of mRNA:
- Ilp2 (PMID 33774094)

The compound results in decreased expression of mRNA:
- mgl (PMID 33774094)

Effects on cell and tissue processes:
- the compound affects cholesterol metabolic process, in Ovum (PMID 33774094)
- the compound affects cholesterol metabolic process (PMID 33774094)
- [the compound affects cholesterol metabolic process] which affects the abundance of Cholesterol (PMID 33774094)
- [the compound affects cholesterol metabolic process] which results in increased abundance of Cholesterol, in Ovum (PMID 33774094)
- the compound results in increased determination of adult lifespan (PMID 33774094)
- the compound affects developmental process (PMID 33774094)
- the compound results in decreased oviposition (PMID 33774094)
- the compound affects triglyceride metabolic process, in Ovum (PMID 33774094)
- the compound affects triglyceride metabolic process (PMID 33774094)
- [the compound affects triglyceride metabolic process] which affects the abundance of Triglycerides (PMID 33774094)
- [the compound affects triglyceride metabolic process] which results in increased abundance of Triglycerides, in Ovum (PMID 33774094)

Compound: perfluorooctane sulfonic acid (MeSH C076994)
